vnd (ventral nervous system defective)
Drosophila melanogaster, DroID transcription factor to gene interactions

Targets from REDfly-18-JAN-11 (1):
- ind (intermediate neuroblasts defective)
